Protein-S-isoprenylcysteine O-methyltransferase (STE14, YDR410C, UniProt P32584); also called Isoprenylcysteine carboxylmethyltransferase, Prenylated protein carboxyl methyltransferase, PPMT, Prenylcysteine carboxyl methyltransferase, pcCMT

Organism: Saccharomyces cerevisiae S288C
EC: 2.1.1.100
Location: Membrane; Multi-pass membrane protein (Probable)
General function: Involved in protein C-terminal S-isoprenylcysteine carboxyl O-methyltransferase activity
Specific function: Mediates C-terminal methylation of the isoprenylated C- terminal cysteine in A-factor mating pheromone and Ras proteins

Metabolites:
S-Adenosylhomocysteine; S-Adenosylmethionine; S-Adenosyl-L-methionine

Gene Ontology:
Component: cell part; membrane part; intrinsic to membrane; integral to membrane
Function: transferase activity, transferring one-carbon groups; methyltransferase activity; protein methyltransferase activity; protein carboxyl O-methyltransferase activity; protein C-terminal carboxyl O-methyltransferase activity; protein C-terminal S-isoprenylcysteine carboxyl O-methyltransferase activity; catalytic activity; transferase activity
Process: C-terminal protein amino acid methylation; macromolecule metabolic process; macromolecule modification; protein modification process; post-translational protein modification; protein amino acid alkylation; protein amino acid methylation; metabolic process

References:
PMID 2050108, PMID 8212897, PMID 8289819, PMID 9169867, PMID 14562106, PMID 16847258